Clp chaperones and proteases

Organism: Plasmodium falciparum 3D7
Source: Malaria Parasite Metabolic Pathways (MPMP)

Proteins in the map:
- ClpB1: PF3D7_0816600 (chaperone protein ClpB1)
- ClpB2: PF3D7_1116800 (heat shock protein 101 chaperone protein ClpB2)
- ClpC (EC 3.4.21.92): PF3D7_1406600 (ATP-dependent Clp protease regulatory subunit Clpc, putative)
- ClpM: PF3D7_API03600 (chaperone protein ClpM)
- ClpP (EC 3.4.21.92): PF3D7_0307400 (ATP-dependent Clp protease proteolytic subunit)
- ClpR (EC 3.4.21.92): PF3D7_1436800 (ATP-dependent Clp protease proteolytic subunit)
- ClpS (EC 3.4.21.92): PF3D7_1320100 (ATP-dependent Clp protease adaptor protein ClpS, putative)

Category: Physiology > Apicoplast functions
